Phospholipid methylene fatty acid (cpd12496) in ModelSEED biochemistry

formula C15H23O8PR3, charge -1, mass 365.0; SMILES *OP(=O)([O-])OC[C@@H](COC(*)=O)OC(=O)CCCCCCCCC(*)=C

Synonyms: 1-acyl-2-(10-methylene)-acyl-sn-glycero-3-phospholipid

KEGG C04215; ChEBI 76171

Formed in:
- S-Adenosyl-L-methionine + Phospholipid olefinic fatty acid <=> S-Adenosyl-homocysteine + H+ + Phospholipid methylene fatty acid (rxn06372, EC 2.1.1.16)
- S-Adenosyl-L-methionine + 1-acyl-2-(9Z)-enoyl-sn-glycero-3-phospholipid <=> S-Adenosyl-homocysteine + H+ + Phospholipid methylene fatty acid (rxn49150)